Pathway figure: Proposed biosynthetic pathway for cynaropicrin
Paper: Cynaropicrin: A Comprehensive Research Review and Therapeutic Potential As an Anti-Hepatitis C Virus Agent. Mahmoud F. Elsebai, et al. Front Pharmacol. 2016;7:472. PMC5143615, F5
